succinate(2-)
Type: small molecule
Organism: Homo sapiens
Identifier: ChEBI:30031

Curated causal relations that act on it:
1. OXCT1 (Succinyl-CoA:3-ketoacid coenzyme A transferase 1, mitochondrial) up-regulates the quantity of succinate(2-) (small molecule) by chemical modification.
  Evidence (PMID 10964512; Homo sapiens): Succinyl-CoA:3-ketoacid-CoA transferase (SCOT2 ; EC 2.8.3.5), a mitochondrial homodimer essential for ketone body utilization, catalyzes the activation of acetoacetate to acetoacetyl-CoA.
2. OXCT2 (Succinyl-CoA:3-ketoacid coenzyme A transferase 2, mitochondrial) up-regulates the quantity of succinate(2-) (small molecule) by chemical modification.
  Evidence (PMID 10964512; Homo sapiens): Succinyl-CoA:3-ketoacid-CoA transferase (SCOT2 ; EC 2.8.3.5), a mitochondrial homodimer essential for ketone body utilization, catalyzes the activation of acetoacetate to acetoacetyl-CoA.
3. succinyl-CoA(5-) (small molecule) up-regulates the quantity of succinate(2-) (small molecule) as its precursor.
  Evidence (PMID 10964512; Homo sapiens): Succinyl-CoA:3-ketoacid-CoA transferase (SCOT2 ; EC 2.8.3.5), a mitochondrial homodimer essential for ketone body utilization, catalyzes the activation of acetoacetate to acetoacetyl-CoA.